Reaction: H2O + D-Arginine <-> NH3 + D-Citrulline (SABIO-RK)

Mycoplasma arthritidis: arginine deiminase (EC 3.5.3.6), arcA (Q9RND4). Source: Arginine deiminase from Mycoplasma arthritidis. Structure-activity relationships among substrates and competitive inhibitors (PMID 681336).
  D-Arginine + H2O => D-Citrulline + NH3; rate law Michaelis-Menten; pH 7.2, 25 °C; concentration(unknown compound) 0.00031 to 0.00186 mg/ml, Km(D-Arginine) 0.01 M